Pathway: protoporphyrin-IX biosynthesis
Organism: Francisella tularensis subsp. novicida (strain ATCC 15482 / CCUG 33449 / U112)

Class: Porphyrin-containing compound metabolism

Sub-pathway: 5-aminolevulinate from L-glutamyl-tRNA(Glu)
Step 1 of 2: Glutamyl-tRNA reductase, gene hemA (FTN_1546), UniProt A0Q845, EC 1.2.1.70
  (S)-4-amino-5-oxopentanoate + tRNA(Glu) + NADP(+) = L-glutamyl-tRNA(Glu) + NADPH + H(+) [RHEA:12344]
  Evidence for the pathway: by sequence model
Step 2 of 2: Glutamate-1-semialdehyde 2,1-aminomutase, gene hemL (FTN_0805), UniProt A0Q628, EC 5.4.3.8
  (S)-4-amino-5-oxopentanoate = 5-aminolevulinate [RHEA:14265]
  Cofactors: pyridoxal 5'-phosphate
  Location: Cytoplasm
  Evidence for the pathway: by sequence model

Sub-pathway: coproporphyrinogen-III from 5-aminolevulinate
Step 2 of 4: Porphobilinogen deaminase, gene hemC (FTN_0135), UniProt A0Q481, EC 2.5.1.61
  4 porphobilinogen + H2O = hydroxymethylbilane + 4 NH4(+) [RHEA:13185]
  Cofactors: dipyrromethane
  Function: Tetrapolymerization of the monopyrrole PBG into the hydroxymethylbilane pre-uroporphyrinogen in several discrete steps.
  Evidence for the pathway: by sequence model
Step 4 of 4: Uroporphyrinogen decarboxylase, gene hemE (FTN_1664), UniProt A0Q8F6, EC 4.1.1.37
  uroporphyrinogen III + 4 H(+) = coproporphyrinogen III + 4 CO2 [RHEA:19865]
  Location: Cytoplasm
  Function: Catalyzes the decarboxylation of four acetate groups of uroporphyrinogen-III to yield coproporphyrinogen-III.
  Evidence for the pathway: by sequence model

Sub-pathway: protoporphyrinogen-IX from coproporphyrinogen-III (O2 route)
Step 1 of 1: Oxygen-dependent coproporphyrinogen-III oxidase, gene hemF (FTN_0953), UniProt A0Q6H6, EC 1.3.3.3
  coproporphyrinogen III + O2 + 2 H(+) = protoporphyrinogen IX + 2 CO2 + 2 H2O [RHEA:18257]
  Cofactors: a divalent metal cation
  Location: Cytoplasm
  Evidence for the pathway: by sequence model
